alpha-Cellobiose
KEGG compound C06421
Also called: 1-beta-D-Glucopyranosyl-4-alpha-D-glucopyranose

Properties
  Formula: C12H22O11
  Exact mass: 342.1162
  Mol weight: 342.30

Comment
  Same as: G00289

Cross-references
  PubChem: 8656
  ChEBI: 28676
  PDB-CCD: CBK[PDBj]
  J-GLOBAL: J2.129.875A
